aflatoxin B1 C(6a)-monoaldehyde + NADPH + 2 H(+) = aflatoxin B1 triol + NADP(+)
Rhea reaction RHEA:84063

Left side:
- aflatoxin B1 C(6a)-monoaldehyde [aflatoxin B1 C6a-monoaldehyde(1−)]: CHEBI:233587; formula C17H15O8, charge -1; SMILES COc1cc([O-])c(C(C=O)C(O)CO)c2oc(=O)c3c(c12)CCC3=O
- NADPH [NADPH(4−)]: CHEBI:57783; formula C21H26N7O17P3, charge -4; SMILES NC(=O)C1=CN([C@@H]2O[C@H](COP(=O)([O-])OP(=O)([O-])OC[C@H]3O[C@@H](n4cnc5c(N)ncnc54)[C@H](OP(=O)([O-])[O-])[C@@H]3O)[C@@H](O)[C@H]2O)C=CC1
- 2 x H(+) [hydron]: CHEBI:15378; formula H, charge 1; SMILES [H+]
Right side:
- aflatoxin B1 triol: CHEBI:53108; formula C17H18O8, charge 0; SMILES COc1cc(O)c(C(CO)C(O)CO)c2oc(=O)c3c(c12)CCC3=O
- NADP(+) [NADP(3−)]: CHEBI:58349; formula C21H25N7O17P3, charge -3; SMILES NC(=O)c1ccc[n+]([C@@H]2O[C@H](COP(=O)([O-])OP(=O)([O-])OC[C@H]3O[C@@H](n4cnc5c(N)ncnc54)[C@H](OP(=O)([O-])[O-])[C@@H]3O)[C@@H](O)[C@H]2O)c1
Reaction SMILES (left to right): [H]C(=O)C(C1=C2OC(=O)C3=C(CCC3=O)C2=C(OC)C=C1[O-])C(O)CO.NC(=O)C1=CN([C@@H]2O[C@H](COP(=O)([O-])OP(=O)([O-])OC[C@H]3O[C@@H](N4C=NC5=C4N=CN=C5N)[C@H](OP(=O)([O-])[O-])[C@@H]3O)[C@@H](O)[C@H]2O)C=CC1.[H+].[H+]>>COC1=C2C3=C(C(=O)CC3)C(=O)OC2=C(C(CO)C(O)CO)C(O)=C1.NC(=O)C1=CC=C[N+]([C@@H]2O[C@H](COP(=O)([O-])OP(=O)([O-])OC[C@H]3O[C@@H](N4C=NC5=C4N=CN=C5N)[C@H](OP(=O)([O-])[O-])[C@@H]3O)[C@@H](O)[C@H]2O)=C1
Status: approved, chemically balanced.
Gene Ontology function: GO:0008106 alcohol dehydrogenase (NADP+) activity
Cross-references: KEGG R09415
Specific form of: a primary alcohol + NADP(+) = an aldehyde + NADPH + H(+) (RHEA:15937)

Enzymes curated in Swiss-Prot (2 proteins, 2 organisms):
- Homo sapiens (Human): AKR7A3, Aldo-keto reductase family 7 member A3 (O95154; physiological direction left-to-right; experimental; PMID:11409944)
- Rattus norvegicus (Rat): Akr7a3, Aldo-keto reductase family 7 member A3 (P38918; physiological direction left-to-right; experimental; PMID:11409944)

Literature: PMID:11409944
